# SCO3375 regulon

Organism: Streptomyces coelicolor A3(2)
Source: Abasy Atlas

Targets (1):
- SCO1541, regulator: weak evidence
